MNXR112904: formate:[oxidized hydrogenase] oxidoreductase

Reaction: Oxidized hydrogenase (MNXM1135435) + formate (MNXM39) = Reduced hydrogenase (MNXM1135436) + CO2 (MNXM13)
Not balanced or not checked.
Compounds:
- Oxidized hydrogenase (MNXM1135435; keggC:C22335)
- formate (MNXM39; chebi:15740), CHO2, charge -1, SMILES [H]C(=O)[O-]
- Reduced hydrogenase (MNXM1135436; keggC:C22336)
- CO2 (MNXM13; chebi:16526), CO2, charge 0, SMILES O=C=O
EC numbers: 1.17.98.4 (formate dehydrogenase (acceptor))

The same reaction in each source database:
- KEGG R09481 (formate:[oxidized hydrogenase] oxidoreductase): Formate + Oxidized hydrogenase <=> CO2 + Reduced hydrogenase
